Caption: Biochemical pathways involved in lignin biosynthesis. Simplified representation of the monolignol biosynthesis pathway and partial view of the Met (gray box) and shikimate (black box) pathways. Genes down-regulated in fast-growing trees are in red. Multiple arrows indicate multiple metabolic steps.
Paper: Coordinated Genetic Regulation of Growth and Lignin Revealed by Quantitative Trait Locus Analysis of cDNA Microarray Data in an Interspecific Backcross of Eucalyptus. Matias Kirst, et al. Plant Physiol. 2004 Aug;135(4):2368-2378. PMC520804, F4
Pathway figure: Biochemical pathways involved in lignin biosynthesis
